Cox14p/Cox1p/Mss51p complex
Organism: Saccharomyces cerevisiae S288C
Source: CYC2008 curated catalogue

Subunits:
- COX1
- COX14
- MSS51

Method: Affinity Capture-Western
References: PMID 15306853